Pathway figure: Signaling pathway
Paper: Positive feedback may cause the biphasic response observed in the chemoattractant-induced response of Dictyostelium cells. Liu Yang, et al. Syst Control Lett. ;55(4):329-337. PMC1477642, F1

Caption: Signaling pathway. Upon binding of the chemoattractant cAMP to the receptor, the subunits of the G-protein dissociate. This response leads to parallel and complementary regulation of two enzymes. PI3K, moves to the cell membrane, where its role is to synthesize PI(3,4,5)P3. In contrast, PTEN, which destroys PI(3,4,5)P3 and which is originally on the cell membrane, is released. Both these localizations, and the corresponding formation of PI(3,4,5)P3, are transient. Finally, PI(3,4,5)P3 accumulation leads to the formation of F-actin.
